Automatic matches of the figure's words to Homo sapiens gene names (unchecked): IDO2, KMO, KYNU, AHR, QPRT

Caption: Metabolism of tryptophan and the action of IDO (indoleamine 2,3-dioxygenase) inhibitors in the tryptophan metabolic pathway. In vivo, ~95% of L-tryptophan is catabolized via IDO in the form of kynurenine degradation products. Additional enzymatic metabolites in the pathway promote immune suppression. IDO inhibitors primarily compete with tryptophan by binding to the catalytic domain of IDO or non-competitive mechanisms to affect tryptophan metabolism, thereby exerting an inhibitory effect on IDO. IDO1, indoleamine 2,3-dioxygenase 1; IDO2, indoleamine 2,3-dioxygenase 2; TDO, tryptophan dioxygenase; FAMID, formamidase; KATs, kynurenine aminotransferases; KMO, kynurenine 3-monooxygenase; KYNU, kynureninase; 3HAAO, 3-hydroxyanthranilic acid dioxygenase; QPRT, quinolinic-acid phosphoribosyl transferase; NAD+, nicotinamide adenine dinucleotide; GCN2, general control nondepressible-2; mTORC1, mammalian target of rapamycin complex 1; AhR, aryl hydrocarbon receptor; Treg cells, regulatory T cells.
Paper: Indoleamine 2,3-Dioxygenase (IDO) Activity: A Perspective Biomarker for Laboratory Determination in Tumor Immunotherapy. Pengbo Yang, et al. Biomedicines. 2023 Jul;11(7):1988. PMC10377333, F1
Pathway figure: Indoleamine 2,3-Dioxygenase (IDO) Activity: A Perspective Biomarker for Laboratory Determination in Tumor Immunotherapy
